USP28: innate immunity interactions
Curated in InnateDB. Organism: Homo sapiens.

USP28 interacts with ELAVL1 (physical association; USP28 rna). anti bait coimmunoprecipitation, epithelial cell, cervical cell line, PMID 19322201